# cytochrome P450 family 2 subfamily B
KEGG ortholog K07412
Symbol: CYP2B
EC: 1.14.14.1

[Reactions catalysed]
* Dehydroepiandrosterone + H+ + Oxygen + NADPH <=> 16alpha-Hydroxydehydroepiandrosterone + NADP+ + H2O (R03408)
* Naphthalene + NADPH + Oxygen + H+ <=> (1S,2R)-Naphthalene 1,2-oxide + NADP+ + H2O (R07001)
* Arachidonate + Oxygen + NADPH + H+ <=> 14,15-EET + NADP+ + H2O (R07048)
* Arachidonate + Oxygen + NADPH + H+ <=> 11,12-EET + NADP+ + H2O (R07050)
* Arachidonate + Oxygen + NADPH + H+ <=> 8,9-EET + NADP+ + H2O (R07051)
* Arachidonate + Oxygen + NADPH + H+ <=> 5,6-EET + NADP+ + H2O (R07052)
* Retinoate + [Reduced NADPH---hemoprotein reductase] + Oxygen <=> all-trans-18-Hydroxyretinoic acid + [Oxidized NADPH---hemoprotein reductase] + H2O (R08390)
* Retinoate + NADPH + H+ + Oxygen <=> all-trans-5,6-Epoxyretinoic acid + NADP+ + H2O (R08391)
* Retinoate + [Reduced NADPH---hemoprotein reductase] + Oxygen <=> all-trans-4-Hydroxyretinoic acid + [Oxidized NADPH---hemoprotein reductase] + H2O (R08392)

[Pathways]
* Steroid hormone biosynthesis (map00140)
* Arachidonic acid metabolism (map00590)
* Retinol metabolism (map00830)
* Metabolic pathways (map01100)
* Chemical carcinogenesis - receptor activation (map05207)

[Functional classification]
* KEGG Orthology (KO) > Brite Hierarchies > Protein families: metabolism > Cytochrome P450
* Enzymes > 1. Oxidoreductases > 1.14  Acting on paired donors, with incorporation or reduction of molecular oxygen > 1.14.14  With reduced flavin or flavoprotein as one donor, and incorporation of one atom of oxygen into the other donor > 1.14.14.1  unspecific monooxygenase
* Cytochrome P450 > Cytochrome P450, animal type > CYP2 family

[Genes in model organisms]
* Homo sapiens (human): CYP2B6
* Mus musculus (house mouse): Cyp2b10, Cyp2b13, Cyp2b19, Cyp2b9, Cyp2b23
* Rattus norvegicus (rat): Cyp2b14, 103691092, Cyp2b1, Cyp2b3, Cyp2b21, Cyp2b12, Cyp2b2, Cyp2b15

[References]
* Mizukami Y et al. Gene structure of a phenobarbital-inducible cytochrome P-450 in rat liver. Proc Natl Acad Sci U S A 80:3958-62 (1983) PMID:6306654 [CYP2B2]
* Labbe D et al. A constitutive member of the rat cytochrome P450IIB subfamily: full-length coding sequence of the P450IIB3 cDNA. DNA 7:253-60 (1988) PMID:3396451 [CYP2B3]
* Noshiro M et al. Rip locus: regulation of female-specific isozyme (I-P-450(16 alpha) of testosterone 16 alpha-hydroxylase in mouse liver, chromosome localization, and cloning of P-450 cDNA. Biochemistry 27:6434-43 (1988) PMID:3219345 [CYP2B9 CYP2B10]
* Graves PE et al. cDNA and deduced amino acid sequences of a dog hepatic cytochrome P450IIB responsible for the metabolism of 2,2',4,4',5,5'-hexachlorobiphenyl. Arch Biochem Biophys 281:106-15 (1990) PMID:2116765 [CYP2B11]
* Friedberg T et al. Sequence of a novel cytochrome CYP2B cDNA coding for a protein which is expressed in a sebaceous gland, but not in the liver. Biochem J 287 ( Pt 3):775-83 (1992) PMID:1445240 [CYP2B12]
* Nakayama K et al. Cloning and sequencing of a novel rat cytochrome P450 2B-encoding gene. Gene 136:333-6 (1993) PMID:8294026 [CYP2B15]
* Keeney DS. The novel skin-specific cytochrome P450 Cyp2b19 maps to proximal chromosome 7 in the mouse, near a cluster of Cyp2 family genes. Genomics 53:417-9 (1998) PMID:9799616 [CYP2B19]
* Brookman-Amissah N et al. Isolation and sequencing of the cDNA of a novel cytochrome P450 from rat oesophagus. Carcinogenesis 22:155-60 (2001) PMID:11159754 [CYP2B21]
* Kawahigashi H et al. Analysis of substrate specificity of pig CYP2B22 and CYP2C49 towards herbicides by transgenic rice plants. Transgenic Res 14:907-17 (2005) PMID:16315095 [CYP2B22]
